Mif: innate immunity interactions
Curated in InnateDB. Organism: Mus musculus.

Rps19 interacts with Mif (physical association). coimmunoprecipitation, fibroblast, embryonic fibroblast cell line, PMID 19155217